# BMF
Type: protein
Organism: Homo sapiens
Identifier: Q96LC9
Protein name: Bcl-2-modifying factor

Curated causal relations that act on it:
- MAPK1 (Mitogen-activated protein kinase 1) up-regulates BMF by phosphorylation at Ser77 (TQTLSPAsPSQGVML), Ser74 (DKATQTLsPASPSQG).
  Evidence (PMID 22258404; Homo sapiens, lymphoma cell): Phosphomimetic mutation of this site (s74d) moderately enhanced bmf apoptotic activity in vivo.22 here, we demonstrate a previously unrecognized mode of regulation of bmf. We show that b-raf-mek-erk2 signaling regulates bmf phosphorylation at serine 74 and serine 77. Phosphorylation of serine 77 downregulates the pro-apoptotic activity of bmf.
- MAPK8 (Mitogen-activated protein kinase 8) up-regulates the activity of BMF by phosphorylation.
  Evidence (PMID 12591950; Homo sapiens, HEK-293 cell): Activated JNK causes BimL and Bmf phosphorylation in vivo. It is known that UV radiation causes the release of Bim and Bmf from dynein and myosin V motor complexes and that these proteins cause Bax/Bak-dependent apoptosis . The results of this study demonstrate that JNK can engage this apoptotic pathway by phosphorylation of BH3-only proteins, including Bim and Bmf.